Organism: Homo sapiens
Source: scConnect, family

Members (4):
AR, NR3C1, NR3C2, PGR

Category: 3C. 3-Ketosteroid receptors